Organism: Arabidopsis thaliana
Source: AraCyc PMN 17

Reaction steps:
1. UDP-α-D-glucose + 2-cis-abscisate => β-D-glucopyranosyl abscisate + UDP (EC 2.4.1.263)
   enzyme: abscisic acid glucosyltransferase, encoded by UGT84B2 (AT2G23250). Note: The Arabidopsis thaliana UGT84B2 gene was shown to encode a protein with glucosyltransferase activity. The enzyme was expressed in E. coli as a GST-fusion protein. The purified protein was assayed for its substrate specificity: the enzyme was shown to catalyze the glucosylation of the naturally-occuring 2-cis-abscisate, as well as its 'unnatural' counterpart (-)-ABA.
   enzyme: abscisic acid glucosyltransferase, encoded by UGT84B1 (AT2G23260); evidence: PMID 12445128, 11042207. Note: Out of 10 putative UDP-glucosyltransferases from the Arabidopsis genome, only UGT84B1 showed high activity towards IAA in an in-vitro assay using purified recombinant proteins [PMID 11042207]. This protein was also shown to be able to catalyze the glucosylation of the naturally-occuring 2-cis-abscisate, as well as its 'unnatural' counterpart: (-)-ABA. The significance of the dual glucosylation of this enzyme remains uncertain. When constitutively overexpressed in planta the UGT84B1 gene was shown to be able to disturb IAA homeostasis [PMID 11042207, 12445128].
   enzyme: anthocyanin 5-O-glucosyltransferase, encoded by AT4G14090; evidence: PMID 15807784
   enzyme: abscisate beta-glucosyltransferase, encoded by AT4G15270, AT4G15260, AT3G21760, UGT71C4 (AT1G07250), AT3G46700, AT1G05675, AT2G23210, AT3G21790, AT2G30150, AT2G16890
   enzyme: abscisic acid glycosyltransferase, encoded by UGT71B6 (AT3G21780); evidence: PMID 16623908. Note: The Arabidopsis thaliana UGT71B6 gene encodes a protein with glucosyltransferase activity. The gene was expressed in E. coli and purified as a GST-fusion protein. The purified protein was shown to catalyze the transfer of glucose from UDP-glucose to 2-cis-abscisate but not (-)-ABA. Expression of the gene was shown to be up-regulated in response to salt or osmosis stress, as well as ABA treatment [PMID 16623908].
   enzyme: UDP-glycosyltransferase, encoded by UGT71B5 (AT4G15280)
   enzyme: UDP-glycosyltransferase 71B8, encoded by UGT71B8 (AT3G21800)
   enzyme: abscisic acid glucosyltransferase, encoded by UGT75B1 (AT1G05560); evidence: PMID 11283335. Note: The Arabidopsis thaliana UGT75B1 gene was shown to encode a protein with glucosyltransferase activity. The enzyme was expressed in E. coli as a GST-fusion protein. The purified protein was assayed for its substrate specificity: the enzyme was shown to catalyze the glucosylation of the naturally-occuring 2-cis-abscisate, as well as its 'unnatural' counterpart (-)-ABA.
   enzyme: auxin glycosyltransferase, encoded by UGT74D1 (AT2G31750)
   enzyme: abscisic acid glucosyltransferase, encoded by UGT75B2 (AT1G05530). Note: The Arabidopsis thaliana UGT75B2 gene was shown to encode a protein with glucosyltransferase activity. The enzyme was expressed in E. coli as a GST-fusion protein. The purified protein was assayed for its substrate specificity: the enzyme was shown to catalyze the glucosylation of the naturally-occuring 2-cis-abscisate, as well as its 'unnatural' counterpart (-)-ABA.
   enzyme: UDP-glycosyltransferase 76E1, encoded by UGT76E1 (AT5G59580)
   enzyme: abscisic acid glucosyltransferase, encoded by UGT73B1 (AT4G34138). Note: The Arabidopsis thaliana UGT73B1 gene was shown to encode a protein with glucosyltransferase activity. The enzyme was expressed in E. coli as a GST-fusion protein. The purified protein was assayed for its substrate specificity: the enzyme was shown to catalyze the glucosylation of the naturally-occuring 2-cis-abscisate, as well as its 'unnatural' counterpart (-)-ABA.
   follows step 2
2. β-D-glucopyranosyl abscisate + H2O => 2-cis-abscisate + D-glucopyranose + H+ (EC 3.2.1.175)
   enzyme: abscisic acid glucose ester β-glucosidase, encoded by BG1 (AT1G52400); located in endoplasmic reticulum; evidence: PMID 17923167, 16990135, 19847124. Note: The BG1 glucosidase appears to play an important role in releasing free biologically active (+)-abscisate (ABA) from the inactive abscisic acid glucose ester (ABA-GE), particularly in response to dehydration stress. Consequently, mutant plants lacking BG1 have decreased levels of free ABA compared to wild type plants following a dehydration stress treatment. In addition, extracellular levels of ABA appear to be reduced in plants that lack BG1 [PMID 16990135]. Transcripts for this enzyme are up-regulated by conditions normally associated with increased ABA production, including NaCl and drought stress [PMID 16990135]. And, mutant plants lacking BG1 lose more water through transpiration, have defective stomatal closure in the dark, and are less tolerant of dehydration than comparable wild type plants [PMID 16990135]. Further analyses of the BG1 protein in vitro indicate that it does not act on zeatin glucose ester and that the glutamic acid at position 207 is important for its enzymatic activity toward ABA-GE [PMID 16990135]. In addition, BG1 homooligomerization, which happens in response to dehydration stress, appears to increase the enzymatic activity of the enzyme, and low molecular weight forms have a ~4-fold lower specific activity than high molecular weight forms. Based on the apparent molecular weight of 600 kDa of the major BG1 complex detected in dehydration-stressed plants, BG1 likely forms a homooligomer of 10 units [PMID 16990135]. The enzyme was originally shown to be glycosylated and targeted to the endoplasmic reticulum [PMID 16990135]. Later work indicated that the protein goes to a new organelle named the ER body [PMID 19847124]. Interestingly, ABA-GE is believed to accumulate in plant vacuoles and outside of the cell walls raising the question of how BG1 encounters the substrate within the cell [PMID 10948220, 16990135]. Currently, it is hypothesized that ABA-GE transporters may promote the release of this compound to the ER upon dehydration stress [PMID 16990135].

Genes (23): UGT84B2, UGT84B1, AT4G14090, AT4G15270, UGT71B6, UGT71B5, AT4G15260, UGT71B8, UGT75B1, HYR1, UGT71C4, UGT74D1, AT3G46700, AT1G05675, UGT75B2, UGT76E1, UGT73B1, AT2G23210, AT3G21790, AT2G30150, AT2G16890, BGLU18, IAGLU

This is the pathway abscisic acid degradation by glucosylation

Identifier: PWY-5272
Pathway class: Abscisic Acid Degradation; Interconversions
Linked pathways: 2-cis-abscisate -> abscisic acid biosynthesis
Expected taxonomic range: Embryophyta
References: PMID 15862093, 12114582, 16662451, 10948220, 24676855, 21414645, 16990135, 22582100

Summary:
Supporting evidence for this pathway in Arabidopsis thaliana col: This pathway is on the list of Accept-If-Predicted Pathways (AIPP) generated for the COMET project, which includes pathways that are present widely throughout the plant kingdom. The AIPP list contains pathways that are automatically accepted if they are predicted for any plant species database. However, AIPP pathways are not automatically imported into databases if they are not predicted by the Pathologic program. Summary from MetaCyc: General Background The plant hormone abscisic acid (ABA) is involved in the regulation of several crucial physiological and developmental processes in plants, as well as in the adaptative responses to environmental stresses. The regulation of these processes hinges on the size of the bioactive ABA pool. This pool is thought to be maintained through a finely tuned equilibrium between ABA biosynthesis and catabolism. Among the ABA catabolic pathways, the 8'-hydroxylation pathway leading to the formation of phaseic acid (PA) appears to be the major regulation point. In addition, the catabolic sequence of the formation of neophaseate via 9'-hydroxylation of 2-cis-abscisate (see abscisic acid degradation to neophaseic acid) and the formation of 7'-hydroxyabscisate (see abscisic acid degradation to 7'-hydroxyabscisate) are also considered to be involved in the cellular regulation of this phytohormone. Another important ABA catabolic route operates through the conjugation of ABA (or its hydroxylated derivatives such as PA) with glucose. One of the most widespread conjugates is β-D-glucopyranosyl abscisate (ABA-GE) [PMID 16662451]. ABA conjugates are thought to be physiologically inactive and to accumulate in vacuoles as the plant matures [PMID 16664479]. Recently, however, ABA-GE was postulated to be involved in the long-distance transport of ABA through the vascular system [PMID 11741037]. About This Pathway The glucosylation of ABA to form ABA-GE has been shown to be catalyzed by a number of glucosyltransferases from Adzuki bean and Arabidopsis thaliana [PMID 12114582]. These enzymes require UDP-glucose as substrate for the reaction. They tend to be able to use a variety of substrates such as indole-3-acetate or trans-cinnamate. The existence of a β-glucosidase able to catalyze the release of ABA from ABA-GE has been reported in crude extracts of barley leaves, more specifically in the intercellular washing fluid [PMID 10948220]. The anabolic reaction resulting in β-D-glucopyranosyl abscisate (ABA-GE) catalyzed by various abscisic acid glucosyltransferases and the catabolic sequence releasing 2-cis-abscisate from the ABA-GE by abscisic acid glucose ester β-glucosidases appears to be fine-tuned to the localized and overall cellular regulation of 2-cis-abscisate. In contrast to the 7'-, 8'- and 9'-hydroxylation pathways (see abscisic acid degradation to 7'-hydroxyabscisate, abscisic acid degradation to phaseic acid and abscisic acid degradation to neophaseic acid, respectively) which irreversibly degrade 2-cis-abscisate, the metabolism of β-D-glucopyranosyl abscisate reflects an pathway which can quickly remove or add 2-cis-abscisate in response to the respective requirements of the cell. The interaction of anabolic and catabolic enzymes in the pathway to contribute to the fine-tuning of 2-cis-abscisate in the cell has been demonstrated. The UDP-glycosyltransferase 71B6 together with two homolog UDP-glucosyltransferases is involved in the formation of β-D-glucopyranosyl abscisate, hence lower the cellular 2-cis-abscisate concentration and shown, when knocked down by RNAi in transgenic Arabidopsis plants, to affect 2-cis-abscisate responses by interfering with the expression of genes involved in the 8'-hydroxylation pathway (see abscisic acid degradation to phaseic acid). This expression-repression pattern is inversed, i.e. when the glucosyltransferase(s) are suppressed the expression of the 8'-hydroxylation pathway (Cyp707A1 - A4) is induced and vice versa [PMID 24676855]. Moreover, it has been demonstrated that the CYP707A enzymes are also involved in the 9'-hydroxylation of 2-cis-abscisate, hence the abscisic acid degradation to neophaseic acid is also directly affected by the functional status of the glucosyltransferase(s) [PMID 21414645]. Along the same line of experimental evidence it has been demonstrated that the abscisic acid glucose ester β-glucosidases in Arabidopsis encoded by BG1 [PMID 16990135] and BG2 [PMID 22582100] releasing 2-cis-abscisate from β-D-glucopyranosyl abscisate are also in sync with the expression behavior of the glucosyltransferase(s) [PMID 24676855]. Interestingly, the β-glucosidases are located in different cell organelles, BG1 is localized to the endoplasmatic reticulum (ER) whereas BG2 is situated in the vacuole. The fact that BG2 can rescue Δbg1 mutant plants indicates the existence of an regulatory network for the homeostasis of 2-cis-abscisate across cellular organelles, which along with the glucosyltransferase(s) located in the cytosol provide a net of 2-cis-abscisate receptors which may be involved in adjusting the required concentration of 2-cis-abscisate more locally rather than on an overall cellular level by coordinating catabolic and anabolic pathways of 2-cis-abscisate [PMID 24676855, 22582100].
